Various types of N-glycan biosynthesis in Arabidopsis thaliana
Subsystem of Published model iRS1597, a genome-scale metabolic model of Arabidopsis thaliana. It holds 1 reaction and 1 gene.
The model file names no subsystems; reactions are grouped by the subsystem or pathway that their identifiers have in BiGG, VMH, KEGG or MetaCyc, so a group may be only a fragment of its pathway.

1. UDP-glucose:hydroquinone-O-b-D-glucosyltransferase (R06016_c)
   (GlcNAc)4(Man)3(Asn)1 + UDP-xylose ⇌ (GlcNAc)4(Man)3(Xyl)1(Asn)1 + Uridine 5'-diphosphate  (cytoplasm)
   Genes: XYLT